ACTR1A (ARP1 actin-related protein 1 homolog A, centractin alpha (yeast))
Signalling relations curated in SPIKE. Organism: Homo sapiens.

Interacts with: HLA-B (Y2H) [PMID 17145710]